Pathway figure: Allopurinol Lowers Serum Urate but Does Not Reduce Oxidative Stress in CKD
Paper: Allopurinol Lowers Serum Urate but Does Not Reduce Oxidative Stress in CKD. Mingyao Sun, et al. Antioxidants (Basel). 2022 Jul;11(7):1297. PMC9312025, F3

Caption: Illustration of the pentose phosphate pathway (PPP). Allopurinol-mediated inhibition of PPP reduces ribose-5-phosphate availability for purine synthesis, which likely contributes to the urate-lowering effect of the drug. Allopurinol, additionally, inhibits the oxidative branch of the PPP and may result in reduced availability NADPH.
